Pathway figure: Model showing the iron-sensing and inflammatory pathways for Rgmc and hepcidin regulation
Paper: Repression of Repulsive Guidance Molecule C during Inflammation Is Independent of Hfe and Involves Tumor Necrosis Factor-α. Marco Constante, et al. Am J Pathol. 2007 Feb;170(2):497-504. PMC1851854, F7
Text mining of the figure suggests these Homo sapiens genes: TNF, IL6, HFE, IRF6

Caption: Model showing the iron-sensing and inflammatory pathways for Rgmc and hepcidin regulation. Iron-sensing pathway: Hfe/β2m and Rgmc regulate basal hepcidin expression independently. Iron-sensing by Rgmc does not involve modulation of Rgmc mRNA expression levels, but Rgmc is necessary for the regulation of hepcidin levels through the iron sensing-pathway. Inflammatory pathway: mRNA Rgmc down-regulation by LPS involves signaling through Tlr4 and consequent production of TNF-α. Down-regulation of Rgmc suppresses hepcidin control through the iron-sensing pathway and allows hepcidin induction by IL-6.
